Ub-protein aggregates (ubiquitinated protein aggregates)
Signalling relations curated in SPIKE. Organism: Homo sapiens.
aggregated proteins are ubiquitinated

- Complex with members: